NRN1: pathway-derived functional interactions
Reactome functional interaction network. Organism: Homo sapiens.

- NRN1 is acted on by [catalysis] GPLD1.